Angiotensin-converting enzyme
Class: enzyme
Family: M2: Angiotensin-converting enzymes (ACE and ACE2)
Genes: human ACE; mouse Ace; rat Ace

Ligands:
1. Approved drug: benazepril (inhibitor, inhibition; pIC50 8.8; human; PMID 2999394)
2. Approved drug: benazeprilat (inhibitor, inhibition, selective; pIC50 6.6; human; PMID 17506720)
3. Approved drug: captopril (inhibitor, inhibition; pKi 8.4; human; PMID 9187274)
4. Approved drug: cilazapril (inhibitor, inhibition; human)
5. Approved drug: cilazaprilat (inhibitor, inhibition, selective; pIC50 8.7; rabbit; PMID 2527528)
6. Approved drug: enalapril (inhibitor, inhibition; pIC50 4.3; human; PMID 7527095)
7. Approved drug: enalaprilat (inhibitor, inhibition, selective; pIC50 7.5; human; PMID 7527095)
8. Approved drug: fosinopril (inhibitor, inhibition; human)
9. Approved drug: fosinoprilat (inhibitor, inhibition, selective; pIC50 8.0; rabbit; PMID 2481187)
10. Approved drug: imidapril (inhibitor, inhibition; human)
11. Approved drug: imidaprilat (inhibitor, inhibition, selective; pIC50 8.7; human; PMID 17547476)
12. Approved drug: lisinopril (inhibitor, inhibition; pKi 9.4; human; PMID 9187274)
13. Approved drug: moexipril (inhibitor, inhibition; human)
14. Approved drug: moexiprilat (inhibitor, inhibition; pIC50 8.2; rabbit; PMID 9079232)
15. Approved drug: perindopril (inhibitor, inhibition; human)
16. Approved drug: perindoprilat (inhibitor, inhibition, selective; pIC50 9.0; human; PMID 17716647)
17. Approved drug: quinapril (inhibitor, inhibition; pIC50 8.1; guinea pig; PMID 6323223)
18. Approved drug: quinaprilat (inhibitor, inhibition; pIC50 8.5; human; PMID 1995872)
19. Approved drug: ramipril (inhibitor, inhibition; pIC50 7.6; human; PMID 6097265)
20. Approved drug: ramiprilat (inhibitor, inhibition; pIC50 8.4; human; PMID 6097265)
21. Approved drug: spirapril (inhibitor, inhibition; human)
22. Approved drug: spiraprilat (inhibitor, inhibition; pIC50 9.1; human; PMID 2544729)
23. Approved drug: trandolapril (inhibitor, inhibition; pIC50 7.8; human; PMID 7527095)
24. Approved drug: trandolaprilat (inhibitor, inhibition; pIC50 8.5; human; PMID 7527095)
25. Approved drug: zofenopril (inhibitor, inhibition; human)
26. Approved drug: zofenoprilat (inhibitor, inhibition; pKi 9.4; rabbit; PMID 2836590)
27. Approved drug: zofenoprilat (inhibitor, inhibition, selective; pIC50 8.1; rat; PMID 2836590)
28. AD015 (inhibitor, inhibition; pIC50 9.1; human; PMID 40168649)
29. AD015 (inhibitor, inhibition; pIC50 7.7; human; PMID 40168649)
30. RXP-407 (inhibitor, inhibition, selective; pIC50 8.1; human; N-domain selective inhibition; PMID 22628311)
31. fasidotril (inhibitor, inhibition; human)
32. fasidotrilat (inhibitor, inhibition; pKi 8.0; human; PMID 16789888)
33. lisinopril-tryptophan (inhibitor, inhibition, selective; pIC50 8.2; human; C-domain assay; PMID 20233165)
34. temocaprilat (inhibitor, inhibition; pIC50 8.4; rabbit; PMID 3669006)

Rank order of potency: angiotensin I > angiotensin II (Human)